MNXR159606: Transport of MetTrpPhe, Extracellular

Reaction: PMF [side 1] + Methionyl-Tryptophanyl-Phenylalanine [side 1] = PMF [side 2] + Methionyl-Tryptophanyl-Phenylalanine [side 2]
Mass and charge balanced. Transport between compartments.

The same reaction in each source database:
- BiGG METTRPPHEt (Transport of MetTrpPhe, Extracellular): H+ [cytosol] + Methionyl-Tryptophanyl-Phenylalanine [cytosol] = H+ [extracellular] + Methionyl-Tryptophanyl-Phenylalanine [extracellular]
